# Peripheral blood lymphocytes
Organism: Homo sapiens
Source: UniProt tissue, tissue

Members (67):
1. BIRC3, CCL20, CCR10, CD276, CHMP4B, CHRNA10, CLCF1, CNIH1, CYTH3, DBN1, DENND4A, ELF2, ELF4, EML1, ERVFRD-1, ERVK-18, ERVK-5, ERVK-6, ERVK-7, FCRL3, FLVCR1, FXN, G6PC3, GMEB2, IGSF6, IRAK3, ITGA11, JAKMIP2, KCNS3, KMT2B, KTN1, LAT2, LIME1, LPXN, LY75, MLLT11, NINJ2, NKRF, OVOL1, PALLD, PARP9, PLSCR3, PLSCR4, POFUT2, PRR7, RACGAP1, RBM14, REST, RNF11, SEMA4D
2. SIPA1, SKAP1, SLC4A5, SOX12, STXBP2, TET3, TM9SF4, TMEM9, TMIGD2, TNFRSF10B, TNFRSF10C, TNFSF12, TNIP1, TRAT1, TRIP10, VPS13B, ZFYVE16